FN1
Organism: Homo sapiens
Protein name: Fibronectin

Ligands in cell-cell communication lists:
PLG (Plasminogen): listed by Cellinker (via LIANA)
TNC (Tenascin): listed by ConnectomeDB2025; inferred from the human pair; PMID 11731446
VCAN (Versican core protein): listed by Cellinker (via LIANA)